Curated chemical-gene interactions, Comparative Toxicogenomics Database
Organism: Rattus norvegicus

The compound results in increased expression of protein:
- Cyp1a1 (PMID 10103034)

Compound: 2-aminobenzimidazole (MeSH C027391)
